Reaction: Protoporphyrinogen IX + Menadione <-> Protoporphyrin + Menadiol (SABIO-RK)

Escherichia coli: protoporphyrinogen IX dehydrogenase (menaquinone) (EC 1.3.5.3), hemG (P0ACB4). Source: Identification of Escherichia coli HemG as a novel, menadione-dependent flavodoxin with protoporphyrinogen oxidase activity (PMID 19583219).
  - Protoporphyrinogen IX + Menadione => Menadiol + Protoporphyrin; cofactor Riboflavin-5-phosphate; rate law Michaelis-Menten; recombinant; pH 8, 37 °C; Km(Protoporphyrinogen IX) 7e-06 M, kcat 0.292 s^-1, concentration(Protoporphyrinogen IX) 0 to 2.5e-05 M, concentration(unknown compound) 1e-07 M